Dhdh (MGI:MGI:1919005)
GO-CAM causal activity model. Organism: Mus musculus.

Annotated activities:
- Dhdh has D-xylose 1-dehydrogenase (NADP+) activity [PMID 6753830]
- Dhdh acts causally upstream of or within D-xylose catabolic process [PMID 6753830]